Organism: Prochlorococcus marinus (strain NATL1A)

Sub-pathway: (S)-dihydroorotate from bicarbonate
Step 2 of 3: Aspartate carbamoyltransferase catalytic subunit, gene pyrB (NATL1_03121), UniProt A2C066, EC 2.1.3.2
  carbamoyl phosphate + L-aspartate = N-carbamoyl-L-aspartate + phosphate + H(+) [RHEA:20013]
  Evidence for the pathway: by sequence model

Sub-pathway: UMP from orotate
Step 1 of 2: Orotate phosphoribosyltransferase, gene pyrE (NATL1_03551), UniProt A2C0A9, EC 2.4.2.10
  orotidine 5'-phosphate + diphosphate = orotate + 5-phospho-alpha-D-ribose 1-diphosphate [RHEA:10380]
  Cofactors: Mg(2+)
  Function: Catalyzes the transfer of a ribosyl phosphate group from 5-phosphoribose 1-diphosphate to orotate, leading to the formation of orotidine monophosphate (OMP).
  Evidence for the pathway: by sequence model
Step 2 of 2: Orotidine 5'-phosphate decarboxylase, gene pyrF (NATL1_17551), UniProt A2C4A1, EC 4.1.1.23
  orotidine 5'-phosphate + H(+) = UMP + CO2 [RHEA:11596]
  Evidence for the pathway: by sequence model

Pathway: UMP biosynthesis via de novo pathway (pyrimidine metabolism) in Prochlorococcus marinus (strain NATL1A).
